A human disease entry

Genes
ASCL5 (achaete-scute family bHLH transcription factor 5)

The disease described above: Lobodontia
KEGG disease H03061
Category: Congenital malformation

Lobodontia (LBDT) is a rare dental anomaly characterized by supernumerary cusps and a single pyramid-shaped molar root. It has been reported that mutations in ASCL5 cause lobodontia. ASCL5 encodes a recently discovered bHLH transcription factor that plays a crucial role in tooth development.

Classification
Human diseases in ICD-11 classification > 20 Developmental anomalies > Structural developmental anomalies primarily affecting one body system > Structural developmental anomalies of the face, mouth or teeth > LA30  Structural developmental anomalies of teeth and periodontal tissues

Cross-references
ICD-11: LA30.Y
OMIM: 187000

References
Theerapanon T et al. A missense variant in ASCL5 leads to lobodontia. Nat Commun 17:10.1038/s41467-026-69323-1 (2026) doi:10.1038/s41467-026-69323-1
